Relations of Homo sapiens dehydroepiandrosterone sulfate(1-) in Recon X, through Pathway Commons
These relations were computed from reaction records, so a cited paper may support only one of the underlying steps.

dehydroepiandrosterone sulfate(1-) is produced from 3'-phosphonato-5'-adenylyl sulfate(4-) [PMID 1588921, 2268288, 8185618, 11457664, 11535246]; dehydroepiandrosterone [PMID 1588921, 2268288, 8185618, 11457664, 11535246].
dehydroepiandrosterone sulfate(1-) is used to produce dehydroepiandrosterone [PMID 2668275, 6957717]; sulfate [PMID 2668275, 6957717].